# Calcium gluconate hydrate (JP18)
KEGG drug D05463
Also called: Calcicol (TN)

[Properties]
* Formula: (C6H11O7)2. Ca. H2O
* Exact mass: 448.0741
* Mol weight: 448.39

[Efficacy]
* Antihypocalcemia, Supplement (calcium)

[Class]
* Gastrointestinal agent
* DG01980  Calcium

[Products]
* CALCIUM GLUCONATE (Fresenius Kabi USA), CALCIUM GLUCONATE (Fresenius Kabi USA), CALCIUM GLUCONATE (Fresenius Kabi USA), CALCIUM GLUCONATE (HF Acquisition Co LLC), CALCIUM GLUCONATE (HF Acquisition Co LLC), CALCIUM GLUCONATE (Henry Schein), CALCIUM GLUCONATE (Medical Purchasing Solutions), CALCIUM GLUCONATE (ProPharma Distribution), CALCIUM GLUCONATE (REMEDYREPACK), CALCIUM GLUCONATE IN SODIUM CHLORIDE (WG Critical Care), CALCIUM GLUCONATE IN SODIUM CHLORIDE (WG Critical Care)

[Classification]
* Anatomical Therapeutic Chemical (ATC) classification > A ALIMENTARY TRACT AND METABOLISM > A12 MINERAL SUPPLEMENTS > A12A CALCIUM > A12AA Calcium > A12AA03 Calcium gluconate
* Anatomical Therapeutic Chemical (ATC) classification > B BLOOD AND BLOOD FORMING ORGANS > B05 BLOOD SUBSTITUTES AND PERFUSION SOLUTIONS > B05X I.V. SOLUTION ADDITIVES > B05XA Electrolyte solutions > B05XA19 Calcium gluconate
* Anatomical Therapeutic Chemical (ATC) classification > D DERMATOLOGICALS > D11 OTHER DERMATOLOGICAL PREPARATIONS > D11A OTHER DERMATOLOGICAL PREPARATIONS > D11AX Other dermatologicals > D11AX03 Calcium gluconate
* Therapeutic category of drugs in Japan > 3  Agents affecting metabolism > 32  Nutrients, tonics > 321  Calcium preparations > 3213  Calcium gluconates
* Classification of Japanese OTC drugs > Nourishing tonics and health supplements > 44 Calcium based drugs
* Classification of Japanese OTC drugs > Allergic agents > 53 Other allergic agents
* Risk category of Japanese OTC drugs > Third-class OTC drugs > Inorganic and organic chemicals > Calcium gluconate
* Drug groups > Gastrointestinal agent > DG01980  Calcium > DG00135  Calcium gluconate
* Drugs listed in the Japanese Pharmacopoeia > Chemicals

[Comment]
* Therapeutic category: 3213
* ATC code: A12AA03 B05XA19 D11AX03
* Chemical structure group: DG00135
* Product (DG00135): D05463<JP/US>

[Cross-references]
* PubChem: 47207132
* LigandBox: D05463
